A mathematical model (Saccharomyces cerevisiae)

Compartments: intracellular (size 1) GO:0005622; extracellular (size 1) GO:0005576

Species
- (1->3)-beta-D-glucan [intracellular] [intracellular]: symbol s_0001; initial 0.549; CHEBI:37671
- (2R,3R)-2,3-dihydroxy-3-methylpentanoate [intracellular] [intracellular]: symbol s_0007; initial 0.549; CHEBI:49258
- (2R,3S)-3-isopropylmalate(2-) [intracellular] [intracellular]: symbol s_0008; initial 0.549; CHEBI:35121
- (2S)-2-[5-amino-1-(5-phospho-beta-D-ribosyl)imidazole-4-carboxamido]succinic acid [intracellular] [intracellular]: symbol s_0009; initial 0.549; CHEBI:18319
- (2S)-2-isopropyl-3-oxosuccinate(2-) [intracellular] [intracellular]: symbol s_0010; initial 0.549; CHEBI:17214
- (6R)-5,10-methenyltetrahydrofolic acid [intracellular] [intracellular]: symbol s_0015; initial 0.549; CHEBI:15638
- (N(omega)-L-arginino)succinic acid [intracellular] [intracellular]: symbol s_0017; initial 0.549; CHEBI:15682
- (R)-2,3-dihydroxy-3-methylbutanoate [intracellular] [intracellular]: symbol s_0018; initial 0.549; CHEBI:49072
- (R)-5-diphosphomevalonic acid [intracellular] [intracellular]: symbol s_0021; initial 0.549; CHEBI:15899
- (R)-5-phosphomevalonic acid [intracellular] [intracellular]: symbol s_0022; initial 0.549; CHEBI:17436
- (R)-mevalonate [intracellular] [intracellular]: symbol s_0031; initial 0.549; CHEBI:36464
- (S)-2,3-epoxysqualene [intracellular] [intracellular]: symbol s_0040; initial 0.549; CHEBI:15441
- (S)-2-acetyl-2-hydroxybutanoate [intracellular] [intracellular]: symbol s_0042; initial 0.549; CHEBI:49256
- (S)-3-hydroxyhexacosanoyl-CoA [intracellular] [intracellular]: symbol s_0046; initial 0.549; CHEBI:52976
- (S)-3-hydroxypalmitoyl-CoA [intracellular] [intracellular]: symbol s_0052; initial 0.549; CHEBI:27402
- (S)-3-hydroxytetradecanoyl-CoA [intracellular] [intracellular]: symbol s_0055; initial 0.549; CHEBI:27466
- (S)-3-methyl-2-oxopentanoate [intracellular] [intracellular]: symbol s_0058; initial 0.549; CHEBI:35146
- (S)-dihydroorotate [intracellular] [intracellular]: symbol s_0064; initial 0.549; CHEBI:30864
- (S)-malate(2-) [intracellular] [intracellular]: symbol s_0069; initial 0.549; CHEBI:15589
- 1-(2-carboxyphenylamino)-1-deoxy-D-ribulose 5-phosphate [intracellular] [intracellular]: symbol s_0078; initial 0.549; CHEBI:29112
- 1-(5-phospho-D-ribosyl)-5-[(5-phospho-D-ribosylamino)methylideneamino]imidazole-4-carboxamide [intracellular] [intracellular]: symbol s_0079; initial 0.549; CHEBI:18302
- 1-(5-phosphoribosyl)-5'-AMP [intracellular] [intracellular]: symbol s_0080; initial 0.549; CHEBI:37522
- 1-acyl-sn-glycerol 3-phosphate [intracellular] [intracellular]: symbol s_0083; initial 0.549; CHEBI:16975
- 1-C-(indol-3-yl)glycerol 3-phosphate [intracellular] [intracellular]: symbol s_0088; initial 0.549; CHEBI:18299
- 1-phosphatidyl-1D-myo-inositol [intracellular] [intracellular]: symbol s_0090; initial 0.549; CHEBI:16749
- 1-pyrroline-3-hydroxy-5-carboxylic acid [intracellular] [intracellular]: symbol s_0118; initial 0.549; CHEBI:27391
- 1-pyrroline-5-carboxylate [intracellular] [intracellular]: symbol s_0120; initial 0.549; CHEBI:15893
- 10-formyltetrahydrofolic acid [intracellular] [intracellular]: symbol s_0122; initial 0.549; CHEBI:15637
- 14-demethyllanosterol [intracellular] [intracellular]: symbol s_0124; initial 0.549; CHEBI:18364
- 1D-myo-inositol 1-phosphate [intracellular] [intracellular]: symbol s_0128; initial 0.549; CHEBI:18297
- 2,5-diamino-4-hydroxy-6-(5-phosphoribosylamino)pyrimidine [intracellular] [intracellular]: symbol s_0145; initial 0.549; CHEBI:29114
- 2,5-diamino-6-(5-phosphono)ribitylamino-4(3H)-pyrimidinone [intracellular] [intracellular]: symbol s_0146; initial 0.549; CHEBI:52957
- 2-acetamido-5-oxopentanoate [intracellular] [intracellular]: symbol s_0149; initial 0.549; CHEBI:29123
- 2-acetyllactic acid [intracellular] [intracellular]: symbol s_0150; initial 0.549; CHEBI:16444
- 2-formamido-N(1)-(5-phospho-D-ribosyl)acetamidine [intracellular] [intracellular]: symbol s_0158; initial 0.549; CHEBI:18413
- 2-hydroxy-3-oxobutyl phosphate [intracellular] [intracellular]: symbol s_0163; initial 0.549; CHEBI:50606
- 2-isopropylmalate(2-) [intracellular] [intracellular]: symbol s_0167; initial 0.549; CHEBI:35129
- 2-isopropylmaleic acid [intracellular] [intracellular]: symbol s_0170; initial 0.549; CHEBI:17275
- 2-oxaloglutaric acid [intracellular] [intracellular]: symbol s_0180; initial 0.549; CHEBI:7814
- 2-oxoadipic acid [intracellular] [intracellular]: symbol s_0181; initial 0.549; CHEBI:15753
- 2-oxobutanoate [intracellular] [intracellular]: symbol s_0183; initial 0.549; CHEBI:16763
- 2-oxoglutarate [intracellular] [intracellular]: symbol s_0185; initial 0.549; CHEBI:16810
- 2-phospho-D-glyceric acid [intracellular] [intracellular]: symbol s_0193; initial 0.0515066; CHEBI:17835
- 2-trans,6-trans-farnesyl diphosphate [intracellular] [intracellular]: symbol s_0195; initial 0.549; CHEBI:17407
- 3'-phospho-5'-adenylyl sulfate [intracellular] [intracellular]: symbol s_0206; initial 0.549; CHEBI:17980
- 3-(4-hydroxyphenyl)pyruvate [intracellular] [intracellular]: symbol s_0209; initial 0.549; CHEBI:36242
- 3-(imidazol-4-yl)-2-oxopropyl dihydrogen phosphate [intracellular] [intracellular]: symbol s_0212; initial 0.549; CHEBI:16426
- 3-dehydro-4-methylzymosterol [intracellular] [intracellular]: symbol s_0215; initial 0.549; CHEBI:50593
- 3-dehydroquinate [intracellular] [intracellular]: symbol s_0216; initial 0.549; CHEBI:32364
- 3-dehydroshikimate [intracellular] [intracellular]: symbol s_0217; initial 0.549; CHEBI:16630
- 3-dehydrosphinganine [intracellular] [intracellular]: symbol s_0218; initial 0.549; CHEBI:17862
- 3-hydroxy-3-methylglutaryl-CoA [intracellular] [intracellular]: symbol s_0225; initial 0.549; CHEBI:11814
- 3-hydroxyoctadecanoyl-CoA [intracellular] [intracellular]: symbol s_0234; initial 0.549; CHEBI:50583
- 3-methyl-2-oxobutanoate [intracellular] [intracellular]: symbol s_0238; initial 0.549; CHEBI:11851
- 3-oxohexacosanoyl-CoA [intracellular] [intracellular]: symbol s_0247; initial 0.549; CHEBI:52977
- 3-oxooctadecanoyl-CoA [intracellular] [intracellular]: symbol s_0254; initial 0.549; CHEBI:50571
- 3-oxopalmitoyl-CoA [intracellular] [intracellular]: symbol s_0257; initial 0.549; CHEBI:15491
- 3-oxotetradecanoyl-CoA [intracellular] [intracellular]: symbol s_0261; initial 0.549; CHEBI:28726
- 3-phospho-D-glyceric acid [intracellular] [intracellular]: symbol s_0264; initial 0.363388; CHEBI:17794
- 3-phospho-D-glyceroyl dihydrogen phosphate [intracellular] [intracellular]: symbol s_0265; initial 0.000108759; CHEBI:16001
- 3-phosphoshikimic acid [intracellular] [intracellular]: symbol s_0267; initial 0.549; CHEBI:17052
- 4,4-dimethyl-5alpha-cholesta-8,14,24-trien-3beta-ol [intracellular] [intracellular]: symbol s_0268; initial 0.549; CHEBI:17813
- 4-methyl-2-oxopentanoate [intracellular] [intracellular]: symbol s_0297; initial 0.549; CHEBI:17865
- 4-phospho-L-aspartate [intracellular] [intracellular]: symbol s_0301; initial 0.549; CHEBI:30407
- 4alpha-methylzymosterol [intracellular] [intracellular]: symbol s_0302; initial 0.549; CHEBI:1949
- 4beta-methylzymosterol-4alpha-carboxylic acid [intracellular] [intracellular]: symbol s_0303; initial 0.549; CHEBI:50591
- 5'-adenylyl sulfate [intracellular] [intracellular]: symbol s_0304; initial 0.549; CHEBI:17709
- 5'-xanthylic acid [intracellular] [intracellular]: symbol s_0306; initial 0.549; CHEBI:15652
- 5,10-methylenetetrahydrofolate(2-) [intracellular] [intracellular]: symbol s_0307; initial 0.549; CHEBI:12071
- 5,6,7,8-tetrahydrofolic acid [intracellular] [intracellular]: symbol s_0309; initial 0.549; CHEBI:20506
- 5-[(5-phospho-1-deoxy-D-ribulos-1-ylamino)methylideneamino]-1-(5-phospho-D-ribosyl)imidazole-4-carboxamide [intracellular] [intracellular]: symbol s_0315; initial 0.549; CHEBI:27735
- 5-amino-1-(5-phospho-D-ribosyl)imidazole [intracellular] [intracellular]: symbol s_0316; initial 0.549; CHEBI:28843
- 5-amino-1-(5-phospho-D-ribosyl)imidazole-4-carboxamide [intracellular] [intracellular]: symbol s_0317; initial 0.549; CHEBI:18406
- 5-amino-1-(5-phospho-D-ribosyl)imidazole-4-carboxylic acid [intracellular] [intracellular]: symbol s_0318; initial 0.549; CHEBI:28413
- 5-amino-6-(5-phosphoribitylamino)uracil [intracellular] [intracellular]: symbol s_0319; initial 0.549; CHEBI:18247
- 5-amino-6-(D-ribitylamino)uracil [intracellular] [intracellular]: symbol s_0320; initial 0.549; CHEBI:15934
- 5-formamido-1-(5-phospho-D-ribosyl)imidazole-4-carboxamide [intracellular] [intracellular]: symbol s_0325; initial 0.549; CHEBI:18381
- 5-methyltetrahydrofolate(2-) [intracellular] [intracellular]: symbol s_0328; initial 0.549; CHEBI:18608
- 5-O-(1-carboxyvinyl)-3-phosphoshikimic acid [intracellular] [intracellular]: symbol s_0330; initial 0.549; CHEBI:16257
- 5-O-phosphono-alpha-D-ribofuranosyl diphosphate [intracellular] [intracellular]: symbol s_0331; initial 0.549; CHEBI:17111
- 5-phospho-beta-D-ribosylamine [intracellular] [intracellular]: symbol s_0333; initial 0.549; CHEBI:37737
- 5-phosphoribosyl-ATP [intracellular] [intracellular]: symbol s_0334; initial 0.549; CHEBI:20629
- 6,7-dimethyl-8-(1-D-ribityl)lumazine [intracellular] [intracellular]: symbol s_0335; initial 0.549; CHEBI:17601
- 7-phospho-2-dehydro-3-deoxy-D-arabino-heptonic acid [intracellular] [intracellular]: symbol s_0356; initial 0.549; CHEBI:18150
- acetaldehyde [intracellular] [intracellular]: symbol s_0366; initial 0.120104; CHEBI:15343
- acetate [intracellular] [intracellular]: symbol s_0369; initial 0.549; CHEBI:30089
- acetoacetyl-CoA [intracellular] [intracellular]: symbol s_0374; initial 0.549; CHEBI:15345
- acetyl-CoA [intracellular] [intracellular]: symbol s_0380; initial 0.549; CHEBI:15351
- acyl-CoA [intracellular] [intracellular]: symbol s_0386; initial 0.549; CHEBI:17984
- adenosine [intracellular] [intracellular]: symbol s_0393; initial 0.549; CHEBI:16335
- adenosine 3',5'-bismonophosphate [intracellular] [intracellular]: symbol s_0397; initial 0.549; CHEBI:17985
- ADP [intracellular] [intracellular]: symbol s_0400; initial 1.71907; CHEBI:16761
- aldehydo-D-glucose 6-phosphate [intracellular] [intracellular]: symbol s_0410; initial 0.549; CHEBI:15954
- alpha,alpha-trehalose [intracellular] [intracellular]: symbol s_0416; initial 0.549; CHEBI:16551
- alpha,alpha-trehalose 6-phosphate [intracellular] [intracellular]: symbol s_0419; initial 0.549; CHEBI:18283
- alpha-D-ribose 5-phosphate [intracellular] [intracellular]: symbol s_0427; initial 0.549; CHEBI:18189
- ammonium [intracellular] [intracellular]: symbol s_0430; initial 0.549; CHEBI:28938
- AMP [intracellular] [intracellular]: symbol s_0434; initial 1.25956; CHEBI:16027
- amylose [intracellular] [intracellular]: symbol s_0438; initial 0.549; CHEBI:28102
- anthranilate [intracellular] [intracellular]: symbol s_0439; initial 0.549; CHEBI:16567
- ATP [intracellular] [intracellular]: symbol s_0446; initial 1.09208; CHEBI:30616
- beta-D-glucose 6-phosphate [intracellular] [intracellular]: symbol s_0455; initial 0.496414; CHEBI:17719
- bicarbonate [intracellular] [intracellular]: symbol s_0458; initial 0.549; CHEBI:17544
- biomass [intracellular] [intracellular]: symbol s_0463; initial 0.549
- but-1-ene-1,2,4-tricarboxylic acid [intracellular] [intracellular]: symbol s_0468; initial 0.549; CHEBI:17516
- carbamoyl phosphate [intracellular] [intracellular]: symbol s_0469; initial 0.549; CHEBI:17672
- carbon dioxide [intracellular] [intracellular]: symbol s_0470; initial 1; CHEBI:16526
- CDP [intracellular] [intracellular]: symbol s_0481; initial 0.549; CHEBI:17239
- CDP-diacylglycerol [intracellular] [intracellular]: symbol s_0485; initial 0.549; CHEBI:17962
- chorismate(2-) [intracellular] [intracellular]: symbol s_0500; initial 0.549; CHEBI:29748
- cis-aconitate(3-) [intracellular] [intracellular]: symbol s_0501; initial 0.549; CHEBI:16383
- citrate(3-) [intracellular] [intracellular]: symbol s_0507; initial 0.549; CHEBI:16947
- CMP [intracellular] [intracellular]: symbol s_0511; initial 0.549; CHEBI:17361
- coenzyme A [intracellular] [intracellular]: symbol s_0514; initial 0.549; CHEBI:15346
- CTP [intracellular] [intracellular]: symbol s_0521; initial 0.549; CHEBI:37563
- D-arabinono-1,4-lactone [intracellular] [intracellular]: symbol s_0529; initial 0.549; CHEBI:16292
- D-arabinose [intracellular] [intracellular]: symbol s_0530; initial 0.549; CHEBI:17108
- D-erythro-1-(imidazol-4-yl)glycerol 3-phosphate [intracellular] [intracellular]: symbol s_0532; initial 0.549; CHEBI:17805
- D-erythrose 4-phosphate(2-) [intracellular] [intracellular]: symbol s_0533; initial 0.549; CHEBI:16897
- D-fructose 1,6-bisphosphate [intracellular] [intracellular]: symbol s_0537; initial 1.34278; CHEBI:16905
- D-fructose 6-phosphate [intracellular] [intracellular]: symbol s_0539; initial 0.104555; CHEBI:15946
- D-glucose [intracellular] [intracellular]: symbol s_0545; initial 0.0987587; CHEBI:17634
- D-glucose 1-phosphate [intracellular] [intracellular]: symbol s_0549; initial 0.549; CHEBI:16077
- D-mannose 1-phosphate [intracellular] [intracellular]: symbol s_0553; initial 0.549; CHEBI:35374
- D-mannose 6-phosphate [intracellular] [intracellular]: symbol s_0554; initial 0.549; CHEBI:17369
- D-ribulose 5-phosphate [intracellular] [intracellular]: symbol s_0557; initial 0.549; CHEBI:17363
- D-xylulose 5-phosphate [intracellular] [intracellular]: symbol s_0561; initial 0.549; CHEBI:16332
- dADP [intracellular] [intracellular]: symbol s_0562; initial 0.549; CHEBI:16174
- dAMP [intracellular] [intracellular]: symbol s_0564; initial 0.549; CHEBI:17713
- dATP [intracellular] [intracellular]: symbol s_0566; initial 0.549; CHEBI:16284
- dCMP [intracellular] [intracellular]: symbol s_0569; initial 0.549; CHEBI:15918
- decanoate [intracellular] [intracellular]: symbol s_0574; initial 0.549; CHEBI:27689
- decanoyl-CoA [intracellular] [intracellular]: symbol s_0582; initial 0.549; CHEBI:28493
- dGDP [intracellular] [intracellular]: symbol s_0591; initial 0.549; CHEBI:28862
- dGMP [intracellular] [intracellular]: symbol s_0593; initial 0.549; CHEBI:16192
- diglyceride [intracellular] [intracellular]: symbol s_0596; initial 0.549; CHEBI:18035
- dihydrofolic acid [intracellular] [intracellular]: symbol s_0601; initial 0.549; CHEBI:15633
- diphosphate [intracellular] [intracellular]: symbol s_0605; initial 0.549; CHEBI:18361
- dolichyl D-mannosyl phosphate [intracellular] [intracellular]: symbol s_0615; initial 0.549; CHEBI:15809
- dolichyl phosphate [intracellular] [intracellular]: symbol s_0616; initial 0.549; CHEBI:16214
- dTMP [intracellular] [intracellular]: symbol s_0619; initial 0.549; CHEBI:17013
- dUDP [intracellular] [intracellular]: symbol s_0622; initial 0.549; CHEBI:28850
- dUMP [intracellular] [intracellular]: symbol s_0624; initial 0.549; CHEBI:17622
- episterol [intracellular] [intracellular]: symbol s_0627; initial 0.549; CHEBI:23929
- ergosta-5,7,22,24(28)-tetraen-3beta-ol [intracellular] [intracellular]: symbol s_0632; initial 0.549; CHEBI:18249
- ergosterol [intracellular] [intracellular]: symbol s_0635; initial 0.549; CHEBI:16933
- ergosterol ester [intracellular] [intracellular]: symbol s_0641; initial 0.549; CHEBI:52320
- ethanol [intracellular] [intracellular]: symbol s_0650; initial 50; CHEBI:16236
- FAD [intracellular] [intracellular]: symbol s_0657; initial 0.549; CHEBI:16238
- FADH2 [intracellular] [intracellular]: symbol s_0659; initial 0.549; CHEBI:17877
- fatty acid [intracellular] [intracellular]: symbol s_0663; initial 0.549; CHEBI:35366
- fecosterol [intracellular] [intracellular]: symbol s_0669; initial 0.549; CHEBI:17038
- formate [intracellular] [intracellular]: symbol s_0689; initial 0.549; CHEBI:15740
- fumarate(2-) [intracellular] [intracellular]: symbol s_0692; initial 0.549; CHEBI:29806
- GDP [intracellular] [intracellular]: symbol s_0706; initial 0.549; CHEBI:17552
- GDP-alpha-D-mannose [intracellular] [intracellular]: symbol s_0710; initial 0.549; CHEBI:15820
- geranyl diphosphate [intracellular] [intracellular]: symbol s_0712; initial 0.549; CHEBI:17211
- glyceraldehyde 3-phosphate [intracellular] [intracellular]: symbol s_0731; initial 0.0436363; CHEBI:17138
- glycerol [intracellular] [intracellular]: symbol s_0732; initial 0.15; CHEBI:17754
- glycerone [intracellular] [intracellular]: symbol s_0734; initial 0.549; CHEBI:16016
- glycerone phosphate [intracellular] [intracellular]: symbol s_0735; initial 0.601873; CHEBI:16108
- glycine [intracellular] [intracellular]: symbol s_0740; initial 0.549; CHEBI:15428
- glycogen [intracellular] [intracellular]: symbol s_0743; initial 0.549; CHEBI:28087
- glyoxylate [intracellular] [intracellular]: symbol s_0749; initial 0.549; CHEBI:36655
- GMP [intracellular] [intracellular]: symbol s_0752; initial 0.549; CHEBI:17345
- GTP [intracellular] [intracellular]: symbol s_0755; initial 0.549; CHEBI:37565
- homocitrate(3-) [intracellular] [intracellular]: symbol s_0798; initial 0.549; CHEBI:36457
- homoisocitrate(3-) [intracellular] [intracellular]: symbol s_0800; initial 0.549; CHEBI:30904
- hydrogen peroxide [intracellular] [intracellular]: symbol s_0801; initial 0.549; CHEBI:16240
- hydrogen sulfide [intracellular] [intracellular]: symbol s_0805; initial 0.549; CHEBI:16136
- IMP [intracellular] [intracellular]: symbol s_0816; initial 0.549; CHEBI:17202
- inositol phosphomannosylinositol phosphoceramide [intracellular] [intracellular]: symbol s_0824; initial 0.549; CHEBI:53005
- inositol-P-ceramide B [intracellular] [intracellular]: symbol s_0828; initial 0.549; CHEBI:53004
- isocitrate(3-) [intracellular] [intracellular]: symbol s_0847; initial 0.549; CHEBI:16087
- isopentenyl diphosphate [intracellular] [intracellular]: symbol s_0850; initial 0.549; CHEBI:16584
- keto-phenylpyruvate [intracellular] [intracellular]: symbol s_0859; initial 0.549; CHEBI:18005
- L-2-aminoadipate(2-) [intracellular] [intracellular]: symbol s_0861; initial 0.549; CHEBI:17082
- L-alanine [intracellular] [intracellular]: symbol s_0863; initial 0.549; CHEBI:16977
- L-allysine [intracellular] [intracellular]: symbol s_0867; initial 0.549; CHEBI:17917
- L-arginine [intracellular] [intracellular]: symbol s_0873; initial 0.549; CHEBI:16467
- L-asparagine [intracellular] [intracellular]: symbol s_0877; initial 0.549; CHEBI:17196
- L-aspartate [intracellular] [intracellular]: symbol s_0881; initial 0.549; CHEBI:29991
- L-aspartate 4-semialdehyde [intracellular] [intracellular]: symbol s_0886; initial 0.549; CHEBI:13086
- L-citrulline [intracellular] [intracellular]: symbol s_0887; initial 0.549; CHEBI:16349
- L-cystathionine [intracellular] [intracellular]: symbol s_0888; initial 0.549; CHEBI:17482
- L-cysteine [intracellular] [intracellular]: symbol s_0889; initial 0.549; CHEBI:17561
- L-gamma-glutamyl phosphate [intracellular] [intracellular]: symbol s_0894; initial 0.549; CHEBI:17798
- L-glutamate [intracellular] [intracellular]: symbol s_0899; initial 0.549; CHEBI:29985
- L-glutamic 5-semialdehyde [intracellular] [intracellular]: symbol s_0905; initial 0.549; CHEBI:17232
- L-glutamine [intracellular] [intracellular]: symbol s_0907; initial 0.549; CHEBI:18050
- L-histidine [intracellular] [intracellular]: symbol s_0911; initial 0.549; CHEBI:15971
- L-histidinol [intracellular] [intracellular]: symbol s_0915; initial 0.549; CHEBI:16255
- L-histidinol phosphate [intracellular] [intracellular]: symbol s_0916; initial 0.549; CHEBI:16996
- L-homocysteine [intracellular] [intracellular]: symbol s_0917; initial 0.549; CHEBI:17588
- L-homoserine [intracellular] [intracellular]: symbol s_0919; initial 0.549; CHEBI:15699
- L-isoleucine [intracellular] [intracellular]: symbol s_0920; initial 0.549; CHEBI:17191
- L-leucine [intracellular] [intracellular]: symbol s_0925; initial 0.549; CHEBI:15603
- L-lysine [intracellular] [intracellular]: symbol s_0929; initial 0.549; CHEBI:18019
- L-methionine [intracellular] [intracellular]: symbol s_0933; initial 0.549; CHEBI:16643
- L-phenylalanine [intracellular] [intracellular]: symbol s_0936; initial 0.549; CHEBI:17295
- L-proline [intracellular] [intracellular]: symbol s_0939; initial 0.549; CHEBI:17203
- L-saccharopine [intracellular] [intracellular]: symbol s_0942; initial 0.549; CHEBI:16927
- L-serine [intracellular] [intracellular]: symbol s_0943; initial 0.549; CHEBI:17115
- L-threonine [intracellular] [intracellular]: symbol s_0949; initial 1; CHEBI:16857
- L-tryptophan [intracellular] [intracellular]: symbol s_0952; initial 1; CHEBI:16828
- L-tyrosine [intracellular] [intracellular]: symbol s_0955; initial 0.549; CHEBI:17895
- L-valine [intracellular] [intracellular]: symbol s_0960; initial 1; CHEBI:16414
- lanosterol [intracellular] [intracellular]: symbol s_0963; initial 0.549; CHEBI:16521
- laurate [intracellular] [intracellular]: symbol s_0968; initial 0.549; CHEBI:18262
- lauroyl-CoA [intracellular] [intracellular]: symbol s_0977; initial 0.549; CHEBI:15521
- lignocerate [intracellular] [intracellular]: symbol s_0987; initial 0.549; CHEBI:31014
- lipid [intracellular] [intracellular]: symbol s_1000; initial 0.549; fixed; CHEBI:18059
- malonyl-CoA [intracellular] [intracellular]: symbol s_1005; initial 0.549; CHEBI:15531
- mannan [intracellular] [intracellular]: symbol s_1011; initial 0.549; CHEBI:28808
- mannosylinositol phosphorylceramide [intracellular] [intracellular]: symbol s_1013; initial 0.549; CHEBI:25168
- myo-inositol [intracellular] [intracellular]: symbol s_1020; initial 0.549; CHEBI:17268
- myristate [intracellular] [intracellular]: symbol s_1028; initial 0.549; CHEBI:30807
- myristoyl-CoA [intracellular] [intracellular]: symbol s_1044; initial 0.549; CHEBI:15532
- N(1)-(5-phospho-D-ribosyl)glycinamide [intracellular] [intracellular]: symbol s_1048; initial 0.549; CHEBI:18349
- N(2)-acetyl-L-ornithine [intracellular] [intracellular]: symbol s_1051; initial 0.549; CHEBI:16543
- N(2)-formyl-N(1)-(5-phospho-D-ribosyl)glycinamide [intracellular] [intracellular]: symbol s_1052; initial 0.549; CHEBI:18272
- N(6)-(1,2-dicarboxyethyl)-AMP [intracellular] [intracellular]: symbol s_1053; initial 0.549; CHEBI:15919
- N-(24-hydroxytetracosanyl)sphinganine [intracellular] [intracellular]: symbol s_1060; initial 0.549; CHEBI:52371
- N-(5-phospho-beta-D-ribosyl)anthranilate [intracellular] [intracellular]: symbol s_1066; initial 0.549; CHEBI:18277
- N-acetyl-L-gamma-glutamyl phosphate [intracellular] [intracellular]: symbol s_1070; initial 0.549; CHEBI:16878
- N-acetyl-L-glutamate(2-) [intracellular] [intracellular]: symbol s_1071; initial 0.549; CHEBI:44337
- N-carbamoyl-L-aspartate [intracellular] [intracellular]: symbol s_1073; initial 0.549; CHEBI:32814
- N-tetracosanylsphinganine [intracellular] [intracellular]: symbol s_1080; initial 0.549; CHEBI:52961
- NAD(+) [intracellular] [intracellular]: symbol s_1082; initial 1.50326; CHEBI:15846
- NADH [intracellular] [intracellular]: symbol s_1087; initial 0.0867353; CHEBI:16908
- NADP(+) [intracellular] [intracellular]: symbol s_1091; initial 0.549; CHEBI:18009
- NADPH [intracellular] [intracellular]: symbol s_1096; initial 0.549; CHEBI:16474
- O-acetyl-L-homoserine [intracellular] [intracellular]: symbol s_1117; initial 0.549; CHEBI:16288
- O-phospho-L-homoserine [intracellular] [intracellular]: symbol s_1122; initial 0.549; CHEBI:15961
- octanoate [intracellular] [intracellular]: symbol s_1132; initial 0.549; CHEBI:25646
- octanoyl-CoA [intracellular] [intracellular]: symbol s_1140; initial 0.549; CHEBI:15533
- ornithine [intracellular] [intracellular]: symbol s_1151; initial 0.549; CHEBI:18257
- orotate [intracellular] [intracellular]: symbol s_1154; initial 0.549; CHEBI:30839
- orotidine 5'-(dihydrogen phosphate) [intracellular] [intracellular]: symbol s_1155; initial 0.549; CHEBI:15842
- oxaloacetate(2-) [intracellular] [intracellular]: symbol s_1156; initial 0.549; CHEBI:16452
- oxygen [intracellular] [intracellular]: symbol s_1160; initial 0.549; CHEBI:15379
- palmitate [intracellular] [intracellular]: symbol s_1170; initial 0.549; CHEBI:29889
- palmitoyl-CoA [intracellular] [intracellular]: symbol s_1187; initial 0.549; CHEBI:15525
- phosphate [intracellular] [intracellular]: symbol s_1207; initial 0.549; fixed; CHEBI:43474
- phosphatidate [intracellular] [intracellular]: symbol s_1215; initial 0.549; CHEBI:16337
- phosphatidyl-L-serine [intracellular] [intracellular]: symbol s_1219; initial 0.549; CHEBI:18303
- phosphatidyl-N,N-dimethylethanolamine [intracellular] [intracellular]: symbol s_1225; initial 0.549; CHEBI:52332
- phosphatidyl-N-methylethanolamine [intracellular] [intracellular]: symbol s_1226; initial 0.549; CHEBI:15958
- phosphatidylcholine [intracellular] [intracellular]: symbol s_1228; initial 0.549; CHEBI:49183
- phosphatidylethanolamine [intracellular] [intracellular]: symbol s_1233; initial 0.549; CHEBI:16038
- phosphoenolpyruvate [intracellular] [intracellular]: symbol s_1243; initial 0.0271093; CHEBI:18021
- prenyl diphosphate [intracellular] [intracellular]: symbol s_1257; initial 0.549; CHEBI:16057
- prephenate(2-) [intracellular] [intracellular]: symbol s_1258; initial 0.549; CHEBI:29934
- pyruvate [intracellular] [intracellular]: symbol s_1277; initial 0.0605905; CHEBI:15361
- riboflavin [intracellular] [intracellular]: symbol s_1283; initial 0.549; CHEBI:17015
- S-adenosyl-L-homocysteine [intracellular] [intracellular]: symbol s_1290; initial 0.549; CHEBI:16680
- S-adenosyl-L-methionine [intracellular] [intracellular]: symbol s_1293; initial 0.549; CHEBI:15414
- sedoheptulose 7-phosphate [intracellular] [intracellular]: symbol s_1304; initial 0.549; CHEBI:15721
- shikimate [intracellular] [intracellular]: symbol s_1306; initial 0.549; CHEBI:36208
- sn-glycerol 3-phosphate [intracellular] [intracellular]: symbol s_1315; initial 12.8511; CHEBI:15978
- sphinganine [intracellular] [intracellular]: symbol s_1325; initial 0.549; CHEBI:16566
- squalene [intracellular] [intracellular]: symbol s_1327; initial 0.549; CHEBI:15440
- stearate [intracellular] [intracellular]: symbol s_1329; initial 0.549; CHEBI:25629
- stearoyl-CoA [intracellular] [intracellular]: symbol s_1334; initial 0.549; CHEBI:15541
- succinate(2-) [intracellular] [intracellular]: symbol s_1338; initial 0.549; CHEBI:30031
- succinyl-CoA [intracellular] [intracellular]: symbol s_1342; initial 0.549; CHEBI:15380
- sulphate [intracellular] [intracellular]: symbol s_1347; initial 0.549; CHEBI:16189
- sulphite [intracellular] [intracellular]: symbol s_1349; initial 0.549; CHEBI:17359
- tetracosanoyl-CoA [intracellular] [intracellular]: symbol s_1355; initial 0.549; CHEBI:52974
- trans-4-hydroxy-L-proline [intracellular] [intracellular]: symbol s_1379; initial 0.549; CHEBI:18095
- triglyceride [intracellular] [intracellular]: symbol s_1399; initial 0.549; fixed; CHEBI:17855
- UDP [intracellular] [intracellular]: symbol s_1411; initial 0.549; CHEBI:17659
- UDP-D-glucose [intracellular] [intracellular]: symbol s_1415; initial 0.549; CHEBI:18066
- UMP [intracellular] [intracellular]: symbol s_1417; initial 0.549; CHEBI:16695
- UTP [intracellular] [intracellular]: symbol s_1430; initial 0.549; CHEBI:46398
- zymosterol [intracellular] [intracellular]: symbol s_1447; initial 0.549; CHEBI:18252
- zymosterol intermediate 1a [intracellular] [intracellular]: symbol s_1455; initial 0.549; CHEBI:52388
- zymosterol intermediate 1b [intracellular] [intracellular]: symbol s_1456; initial 0.549; CHEBI:52615
- zymosterol intermediate 1c [intracellular] [intracellular]: symbol s_1457; initial 0.549; CHEBI:52389
- zymosterol intermediate 2 [intracellular] [intracellular]: symbol s_1458; initial 0.549; CHEBI:52386
- thioredoxin disulfide [intracellular] [intracellular]: symbol s_1517; initial 0.549; CHEBI:18191
- thioredoxin dithiol [intracellular] [intracellular]: symbol s_1521; initial 0.549; CHEBI:15967
- H+ [intracellular] [intracellular]: symbol s_0763_b; initial 0.549; fixed; CHEBI:24636
- water [intracellular] [intracellular]: symbol s_1434_b; initial 0.549; fixed; CHEBI:15377
- glucose [extracellular] [intracellular]: symbol species_1; initial 1
- ammonium [extracellular] [extracellular]: symbol s_0431_b; initial 38; fixed; CHEBI:28938

This is Stanford2013 - Kinetic model of yeast metabolic network (standard) (BioModels BIOMD0000000496).

Organism: Saccharomyces cerevisiae
Publication: PMID 24324546
Annotated as: GO:0008152, GO:1901576

Stanford2013 - Kinetic model of yeast metabolic network (standard)
Large-scale model construction based on a logical layering of data such as reaction fluxes, metabolite concentrations, and kinetic constants.
This model is described in the article:
Systematic construction of kinetic models from genome-scale metabolic networks.
Stanford NJ, Lubitz T, Smallbone K, Klipp E, Mendes P, Liebermeister W.
PLoS ONE 2013; 8(11): e79195
Abstract:
The quantitative effects of environmental and genetic perturbations on metabolism can be studied in silico using kinetic models. We present a strategy for large-scale model construction based on a logical layering of data such as reaction fluxes, metabolite concentrations, and kinetic constants. The resulting models contain realistic standard rate laws and plausible parameters, adhere to the laws of thermodynamics, and reproduce a predefined steady state. These features have not been simultaneously achieved by previous workflows. We demonstrate the advantages and limitations of the workflow by translating the yeast consensus metabolic network into a kinetic model. Despite crudely selected data, the model shows realistic control behaviour, a stable dynamic, and realistic response to perturbations in extracellular glucose concentrations. The paper concludes by outlining how new data can continuously be fed into the workflow and how iterative model building can assist in directing experiments.
[corrections made to the model compared to the paper, optional] (part 1 of 16)